SynGO synapse annotation of Snph
GO-CAM causal activity model. Organism: Rattus norvegicus.
Rationale: Fig 6A-F: Immunogold staining in synaptosomal preparations from an adult rat revealed syntaphilin to be localized to the presynaptic plasma membrane. Quantification of syntaphilin immunoreactive puncta in preparations derived from the adult brain demonstrated a relative distribution of 38.7±3.1% adherent to the presynaptic plasma membrane and 14.5±2.6% adherent to synaptic vesicular structures. Fig6G: Immunogold staining without prior incubation with syntaphilin antibody demonstrated no labelling. Fig6H: Immunoblot analysis of total rat brain homogenate, synaptosomes, synaptic plasma membrane, and brain mitochondrial extracts generated by differential centrifugation with an antibody against syntaphilin showed enhanced signal in the synaptic plasma membrane fraction. Na+/K+-ATPase was used as a marker for the synaptic plasma membrane. 18/01/2021 Dnyanada: Additional literature characterised the anti-syntaphilin used in the study. Authors verify the specificity of the anti-Syntaphilin antibody by lack of staining when preincubated with Syntaphilin-fusion protein. However, the data isn't shown. The brain region/synapse type for the immunoEM experiment was not mentioned.. Experimental description: Adult male Sprague-Dawley rats were used for immunogold staining.

Annotated activities:
1. activity of Snph [cell fractionation, electron microscopy, immunodetection assay, qualitative western immunoblotting: PMID 12941459]
   occurs in: presynaptic membrane [PMID 12941459]

Gene products: Snph